GINsim logical model, repository albertoHdzE/CausalBool: PI3K_cell_cycle_apoptosis (part 3 of 3)

Cell cycle control model published by Sizek et al (2019) [1].
This Boolean model encompasses 87 components representing different molecular species and cellular processes involved in the regulation of cell proliferation versus apoptosis for a generic human cell. The authors conceived this complex model as an association of different functional modules:
- Growth Signalling module (green nodes): incorportates growth signalling pathways driving cell cycle commitment, responsible for modeling the dynamics of PI3K, AKT1, MAPK and mTORC.
- Restriction Switch (blue nodes): responsible for commitment to DNA synthesis.
- Origin Licensing switch (yellow nodes): responsible for licensing and firing of replication origins.
- Phase Switch (pink nodes): responsible for modeling cell cycle progression (G2 -> M -> G1). The switch was expanded to incorporate for the role of Polo like kinase 1 (Plk1) during mitosis.
- Apoptosis Switch (red nodes): responsible for modeling cell survival versus apoptosis.
- Cellular processes (orange nodes): helps to identify the phenotypic state and include some regulatory mechanisms.
The resulting model reproduces hyperactive PI3K-driven cytokinesis failure and genome duplication and predicts the molecular drivers responsible for these failures by linking hyperactive PI3K to mis-regulation of Polo-like kinase 1 (Plk1) expression late in G2.

- Casp9: levels 0-1. Logical rule: Procaspase 9 is cleaved into active Caspase 9 by Caspase 3, or by the apoptosome (which relies on Cytochrome C for its assembly) in the absence of IAP proteins.  Regulatory inputs: Procaspase 9 is a direct cleavage target of Caspase 3 [1]. XIAP, cIAP1 and cIAP2 inhibitor the the cytochrome c-induced activation of procaspase-9 [2]. Cytochrome c binds to APAF-1 proteins, promoting their assembly into the apoptosome, a platform for procaspase 9 binding and cleavage into its active form [3].
- Casp3: levels 0-1. Logical rule: Activation of Caspase 3 requires proteolytic cleavage of procaspase-3 by initiator caspases such as Caspase 9 or Caspase 8. It is assumed that cooperation of two of the three caspases (Casp9, Casp8, Casp3) is required in the presence of IAPS, which inhibit the proteolytic activity of Caspase 3 by bind tightly to its active site. In the absence of IAPS, either of the three caspases can cleave and activate Caspase 3.  Regulatory inputs: IAPs bind tightly to the active site of Caspase 3, keeping its activity in check [1,2]. Active Caspase 9 cleaves Caspase 3 [3]. Caspase 8 can cleav
- CAD: levels 0-1. Logical rule: Caspase-activated DNase (CAD) is activated when its inhibition is released via the cleavage of ICAD (inhibitor of caspase-activated DNase). While Capsase 3 and 7 (a direct target of Caspase 9) can inhibit ICAD [1], it is assumed they are both required, as CAD = ON represents terminal, irreversible apoptotic commitment, which is fully locked in when both Caspase 3 and 9 are ON.  Regulatory inputs: Caspase 3 relives CAD inhibition by cleaving its inhibitor ICAD [1]. In addition of Caspase 3, CAD inhibition can also be relieved by ICAD cleavage by Caspase 7, which is a direct target
- ATR: levels 0-1. Logical rule and regulatory input: ATR accumulates at replication forks during unperturbed DNA synthesis [1].
- CHK1: levels 0-1. Logical rule and regulatory input: ATR kinase activates CHK1 at replication forks, which not only blocks premature mitosis but also regulates the rate of origin firing by keeping Cdc25 protein levels from increasing above their physiological range [1].
- Ca2: levels 0-1. Logical rule and regulatory input: IP3 travels from the cell membrane to the endoplasmic reticulum where it opens IP3-sensitive Ca2+ channels, releasing a sudden Ca2+ efflux from the ER into the cytosol [1].
- DAG: levels 0-1. Logical rule and regulatory input: Membrane-bound, active PLCγ is responsible for converting phosphatidylinositol(4,5)P2 (PIP2) to the second messenger diacylglycerol (DAG), along with IP3 [1].
- DR4_5: levels 0-1. Logical rule and regulatory input: The DR4 and DR5 death receptors, represented by the DR4_5 node, are activated by extracellular Trail [1].
- ERK: levels 0-1. Logical rule and regulatory inputs: MEK phosphorylates and activates the ERK kinase [1].
- GF_High: levels 0-1; fixed. Logical rule: The GF_High (fixed input) node represents an extracellular environment with saturating levels of growth factors; this input node is self-sustaining in the absence of in silico perturbation.
- IP3: levels 0-1. Logical rule and regulatory input: Membrane-bound, active PLCγ is responsible for converting phosphatidylinositol(4,5)P2 (PIP2) to the second messenger inositol(1,4,5)P3 (IP3) responsible for triggering a sudden Ca2+ influx from the endoplasmic reticulum, along with DAG (diacylglycerol, another second messenger) [1].
- MEK: levels 0-1. Logical rule and regulatory input: Raf phosphorylates and activates the MEK kinase [1].
- SOS: levels 0-1. Logical rule and regulatory input: RTK-bound Grb2 recruits SOS, a guanine nucleotide –  exchange protein (GEF) that converts inactive Ras to its active GTP-bound form [1].
- Trail: levels 0-1; fixed. Logical rule: The Trail node represents environmental availability of the Trail protein outside the cell; this input node remains on/off if set ON/OFF in the absence of in silico perturbation.

Logical rules
- GF: level 1 if GF or GF_High; otherwise 0
   inputs: GF_High (activates), GF (activates)
- RTK: level 1 if not CAD and (GF_High or GF); otherwise 0
   inputs: CAD (inhibits), GF_High (activates), GF (activates)
- Grb2: level 1 if RTK and GF_High; otherwise 0
   inputs: GF_High (activates), RTK (activates)
- Ras: level 1 if Grb2 and SOS; otherwise 0
   inputs: SOS (activates), Grb2 (activates)
- RAF: level 1 if not Casp3 and Ras; otherwise 0
   inputs: Casp3 (inhibits), Ras (activates)
- mTORC2: level 1 if PIP3 or not S6K; otherwise 0
   inputs: S6K (inhibits), PIP3 (activates)
- PI3K: level 1 if Ras or RTK; otherwise 0
   inputs: RTK (activates), Ras (activates)
- PIP3: level 1 if PI3K_H or PI3K; otherwise 0
   inputs: PI3K_H (activates), PI3K (activates)
- PDK1: level 1 if PI3K and PIP3; otherwise 0
   inputs: PI3K (activates), PIP3 (activates)
- AKT_B: level 1 if not Casp3 and PIP3 and (PDK1 or mTORC2); otherwise 0
   inputs: mTORC2 (activates), Casp3 (inhibits), PDK1 (activates), PIP3 (activates)
- p110_H: level 1 if (FoxO3 and not NeddL4) or (p110_H and (FoxO3 or not NeddL4)); otherwise 0
   inputs: p110_H (activates), NeddL4 (inhibits), FoxO3 (activates)
- PI3K_H: level 1 if p110_H and PI3K and RTK and Ras; otherwise 0
   inputs: p110_H (activates), PI3K (activates), RTK (activates), Ras (activates)
- AKT_H: level 1 if AKT_B and p110_H and PI3K_H and PIP3 and PDK1 and mTORC2 and Ras; otherwise 0
   inputs: PI3K_H (activates), mTORC2 (activates), p110_H (activates), AKT_B (activates), Ras (activates), PDK1 (activates), PIP3 (activates)
- FoxO3: level 1 if not (AKT_B or AKT_H or ERK) or (not (AKT_H and (Plk1 or Plk1_H or AKT_B or ERK)) and not (Plk1 and Plk1_H and ERK)); otherwise 0
   inputs: ERK (inhibits), Plk1 (inhibits), AKT_B (inhibits), AKT_H (inhibits), Plk1_H (inhibits)
- PLCgamma: level 1 if RTK and Grb2 and p110_H and PI3K_H and PIP3; otherwise 0
   inputs: PI3K_H (activates), p110_H (activates), Grb2 (activates), RTK (activates), PIP3 (activates)
- NeddL4: level 1 if Ca2 and IP3; otherwise 0
   inputs: Ca2 (activates), IP3 (activates)
- FoxO1: level 1 if not Plk1 and not AKT_H; otherwise 0
   inputs: Plk1 (inhibits), AKT_H (inhibits)
- p21_mRNA: level 1 if (FoxO1 and FoxO3) or (not Myc and (FoxO1 or FoxO3)); otherwise 0
   inputs: FoxO1 (activates), Myc (inhibits), FoxO3 (activates)
- TSC2: level 1 if not AKT_H or not (AKT_B or ERK); otherwise 0
   inputs: ERK (inhibits), AKT_B (inhibits), AKT_H (inhibits)
- PRAS40: level 1 if not AKT_H and (not mTORC1 or not AKT_B); otherwise 0
   inputs: AKT_B (inhibits), mTORC1 (inhibits), AKT_H (inhibits)
- Rheb: level 1 if not TSC2 and DAG; otherwise 0
   inputs: DAG (activates), TSC2 (inhibits)
- mTORC1: level 1 if not Casp3 and ((Rheb and not PRAS40) or E2F1 or (CyclinB and Cdk1 and GSK3)); otherwise 0
   inputs: E2F1 (activates), CyclinB (activates), Rheb (activates), Cdk1 (activates), GSK3 (activates), Casp3 (inhibits), PRAS40 (inhibits)
- S6K: level 1 if not Casp3 and mTORC1; otherwise 0
   inputs: Casp3 (inhibits), mTORC1 (activates)
- eIF4E: level 1 if not Casp3 and mTORC1; otherwise 0
   inputs: Casp3 (inhibits), mTORC1 (activates)
- GSK3: level 1 if not AKT_H and not (S6K and ERK); otherwise 0
   inputs: ERK (inhibits), S6K (inhibits), AKT_H (inhibits)
- p21: level 1 if p21_mRNA and not Casp3 and not CyclinE; otherwise 0
   inputs: p21_mRNA (activates), Casp3 (inhibits), CyclinE (inhibits)
- pRB: level 1 if not Casp3 and not CyclinD1 and not CyclinA and (p27Kip1 or not CyclinE); otherwise 0
   inputs: CyclinA (inhibits), Casp3 (inhibits), CyclinE (inhibits), CyclinD1 (inhibits), p27Kip1 (activates)
- p27Kip1: level 1 if not Casp3 and not CyclinD1 and not (Cdk1 and CyclinB) and ((not CyclinE and FoxO3 and FoxO1) or (not CyclinA and (FoxO3 or FoxO1)) or (not CyclinE and not CyclinA)); otherwise 0
   inputs: FoxO1 (activates), CyclinA (inhibits), CyclinB (inhibits), Cdk1 (inhibits), Casp3 (inhibits), CyclinE (inhibits), CyclinD1 (inhibits), FoxO3 (activates)
- Myc: level 1 if (ERK and (eIF4E or not GSK3)) or (E2F1 and not pRB and (eIF4E or ERK or not GSK3)); otherwise 0
   inputs: E2F1 (activates), ERK (activates), GSK3 (inhibits), pRB (inhibits), eIF4E (activates)
- CyclinD1: level 1 if not CHK1 and ((not p21 and ((not GSK3 and (Myc or E2F1)) or (Myc and CyclinD1) or (Myc and E2F1) or (E2F1 and CyclinD1))) or (not pRB and E2F1 and ((Myc and CyclinD1) or (Myc and not GSK3) or (CyclinD1 and not GSK3)))); otherwise 0
   inputs: Myc (activates), E2F1 (activates), CHK1 (inhibits), p21 (inhibits), GSK3 (inhibits), pRB (inhibits), CyclinD1 (activates)
- E2F1: level 1 if not (CAD or CyclinA or pRB) and (E2F1 or Myc); otherwise 0
   inputs: Myc (activates), E2F1 (activates), CyclinA (inhibits), CAD (inhibits), pRB (inhibits)
- CyclinE: level 1 if E2F1 and Cdc6 and Pre_RC and not (pRB or p27Kip1 or CHK1 or Casp3); otherwise 0
   inputs: E2F1 (activates), CHK1 (inhibits), Cdc6 (activates), Casp3 (inhibits), pRB (inhibits), p27Kip1 (inhibits), Pre_RC (activates)
- ORC: level 1 if E2F1 or (Pre_RC and Cdt1 and Cdc6); otherwise 0
   inputs: E2F1 (activates), Cdt1 (activates), Cdc6 (activates), Pre_RC (activates)
- Cdc6: level 1 if not Casp3 and not (f4N_DNA and CyclinA) and ((E2F1 and ORC and not Plk1) or (Pre_RC and ORC and Cdc6 and Cdt1)); otherwise 0
   inputs: f4N_DNA (inhibits), E2F1 (activates), CyclinA (inhibits), Cdt1 (activates), Cdc6 (activates), Plk1 (inhibits), Casp3 (inhibits), ORC (activates), Pre_RC (activates)
- Cdt1: level 1 if not geminin and ORC and Cdc6 and not (CyclinE and CyclinA and Cdc25A) and ((Pre_RC and (E2F1 or Myc)) or (E2F1 and (Myc or not pRB))); otherwise 0
   inputs: Myc (activates), E2F1 (activates), CyclinA (inhibits), Cdc6 (activates), CyclinE (inhibits), geminin (inhibits), pRB (inhibits), ORC (activates), Cdc25A (inhibits), Pre_RC (activates)
- Pre_RC: level 1 if ORC and Cdc6 and Cdt1 and not (Replication and f4N_DNA); otherwise 0
   inputs: f4N_DNA (inhibits), Replication (inhibits), Cdt1 (activates), Cdc6 (activates), ORC (activates)
- geminin: level 1 if E2F1 and not Cdh1 and not (pAPC and Cdc20); otherwise 0
   inputs: pAPC (inhibits), E2F1 (activates), Cdc20 (inhibits), Cdh1 (inhibits)
- CyclinA_mRNA: level 1 if not CAD and ((E2F1 and not pRB) or FoxM1); otherwise 0
   inputs: E2F1 (activates), CAD (inhibits), pRB (inhibits), FoxM1 (activates)
- Emi1: level 1 if (E2F1 or not pRB or not p21) and not (Plk1 and CyclinB and Cdk1 and (U_Kinetochores or A_Kinetochores)); otherwise 0
   inputs: E2F1 (activates), U_Kinetochores (inhibits), CyclinB (inhibits), p21 (inhibits), Plk1 (inhibits), Cdk1 (inhibits), pRB (inhibits), A_Kinetochores (inhibits)
- FoxM1: level 1 if (Myc and CyclinE) or (CyclinA and Cdc25A and Cdc25B) or (Plk1 and CyclinB and Cdk1); otherwise 0
   inputs: Myc (activates), CyclinA (activates), CyclinB (activates), Plk1 (activates), Cdk1 (activates), CyclinE (activates), Cdc25B (activates), Cdc25A (activates)
- Cdc25A: level 1 if ((FoxM1 and E2F1 and not pRB) or (not Cdh1 and (FoxM1 or (E2F1 and not pRB)))) and (not (GSK3 or CHK1) or CyclinE or CyclinA or (CyclinB and Cdk1)); otherwise 0
   inputs: E2F1 (activates), CyclinA (activates), CHK1 (inhibits), CyclinB (activates), Cdk1 (activates), GSK3 (inhibits), CyclinE (activates), pRB (inhibits), FoxM1 (activates), Cdh1 (inhibits)
- CyclinA: level 1 if CyclinA_mRNA and not pAPC and ((Cdc25A and (not Cdh1 or Emi1)) or (CyclinA and ((not Cdh1 and (Emi1 or not UbcH10)) or (Emi1 and not UbcH10)))); otherwise 0
   inputs: pAPC (inhibits), CyclinA (activates), UbcH10 (inhibits), CyclinA_mRNA (activates), Emi1 (activates), Cdh1 (inhibits), Cdc25A (activates)
- Wee1: level 1 if not Casp3 and (Replication or CHK1) and not (Cdk1 and CyclinB) and (CHK1 or not (Cdk1 and CyclinA and Plk1)); otherwise 0
   inputs: CyclinA (inhibits), Replication (activates), CHK1 (activates), CyclinB (inhibits), Plk1 (inhibits), Cdk1 (inhibits), Casp3 (inhibits)
- UbcH10: level 1 if not Cdh1 or (UbcH10 and (Cdc20 or CyclinA or CyclinB)); otherwise 0
   inputs: CyclinA (activates), CyclinB (activates), Cdc20 (activates), UbcH10 (activates), Cdh1 (inhibits)
- CyclinB: level 1 if (FoxM1 or (FoxO3 and CyclinB)) and not (Cdh1 or (pAPC and Cdc20)); otherwise 0
   inputs: pAPC (inhibits), CyclinB (activates), Cdc20 (inhibits), FoxO3 (activates), FoxM1 (activates), Cdh1 (inhibits)
- Cdc25B: level 1 if FoxM1 and f4N_DNA; otherwise 0
   inputs: f4N_DNA (activates), FoxM1 (activates)
- Plk1: level 1 if not Cdh1 and (FoxM1 or Plk1_H) and ((CyclinB and Cdk1) or (CyclinA and not Wee1 and Cdc25A)); otherwise 0
   inputs: Wee1 (inhibits), CyclinA (activates), CyclinB (activates), Cdk1 (activates), Plk1_H (activates), FoxM1 (activates), Cdh1 (inhibits), Cdc25A (activates)
- Cdc25C: level 1 if f4N_DNA and Plk1 and ((Cdc25B and not CHK1) or (CyclinB and Cdk1)); otherwise 0
   inputs: f4N_DNA (activates), CHK1 (inhibits), CyclinB (activates), Plk1 (activates), Cdk1 (activates), Cdc25B (activates)
- Cdk1: level 1 if CyclinB and Cdc25C and (not CHK1 or (not Wee1 and Cdk1)); otherwise 0
   inputs: Wee1 (inhibits), CHK1 (inhibits), CyclinB (activates), Cdk1 (activates), Cdc25C (activates)
- pAPC: level 1 if (CyclinB and Cdk1 and Plk1) or (CyclinB and Cdk1 and pAPC) or (pAPC and Cdc20); otherwise 0
   inputs: pAPC (activates), CyclinB (activates), Plk1 (activates), Cdk1 (activates), Cdc20 (activates)
- Cdc20: level 1 if pAPC and not Emi1 and not Cdh1 and (not Mad2 or (not CyclinA and not (CyclinB and Cdk1))); otherwise 0
   inputs: pAPC (activates), Mad2 (inhibits), CyclinA (inhibits), CyclinB (inhibits), Cdk1 (inhibits), Emi1 (inhibits), Cdh1 (inhibits)
- Cdh1: level 1 if not (CyclinB and Cdk1) and not (CyclinA and (Emi1 or Cdc25A)); otherwise 0
   inputs: CyclinA (inhibits), CyclinB (inhibits), Cdk1 (inhibits), Emi1 (inhibits), Cdc25A (inhibits)
- Replication: level 1 if not CAD and Pre_RC and ((E2F1 and CyclinE and Cdc25A) or (Replication and CyclinA and Cdc25A and (E2F1 or not f4N_DNA))); otherwise 0
   inputs: f4N_DNA (inhibits), E2F1 (activates), CyclinA (activates), Replication (activates), CAD (inhibits), CyclinE (activates), Cdc25A (activates), Pre_RC (activates)
- f4N_DNA: level 1 if not CAD and ((Replication and ((Pre_RC and CyclinA) or f4N_DNA)) or (f4N_DNA and not Ect2)); otherwise 0
   inputs: f4N_DNA (activates), CyclinA (activates), Replication (activates), Ect2 (inhibits), CAD (inhibits), Pre_RC (activates)
- U_Kinetochores: level 1 if f4N_DNA and not Cdh1 and not A_Kinetochores and ((CyclinB and Cdk1) or U_Kinetochores); otherwise 0
   inputs: f4N_DNA (activates), U_Kinetochores (activates), CyclinB (activates), Cdk1 (activates), A_Kinetochores (inhibits), Cdh1 (inhibits)
- Mad2: level 1 if U_Kinetochores and not A_Kinetochores; otherwise 0
   inputs: U_Kinetochores (activates), A_Kinetochores (inhibits)
- A_Kinetochores: level 1 if f4N_DNA and not Cdh1 and not (pAPC and Cdc20) and (A_Kinetochores or (U_Kinetochores and Plk1 and CyclinB and Cdk1)); otherwise 0
   inputs: pAPC (inhibits), f4N_DNA (activates), U_Kinetochores (activates), CyclinB (activates), Plk1 (activates), Cdk1 (activates), Cdc20 (inhibits), A_Kinetochores (activates), Cdh1 (inhibits)
- Plk1_H: level 1 if Plk1 and FoxM1 and (Plk1_H or FoxO3 or FoxO1); otherwise 0
   inputs: FoxO1 (activates), Plk1 (activates), FoxO3 (activates), Plk1_H (activates), FoxM1 (activates)
- Ect2: level 1 if f4N_DNA and Plk1_H and Cdh1 and not U_Kinetochores and not A_Kinetochores; otherwise 0
   inputs: f4N_DNA (activates), U_Kinetochores (inhibits), A_Kinetochores (inhibits), Plk1_H (activates), Cdh1 (activates)
- Casp8: level 1 if DR4_5 or Casp3; otherwise 0
   inputs: DR4_5 (activates), Casp3 (activates)
- Casp2: level 1 if Casp3 or (U_Kinetochores and Mad2 and not (CyclinB and Cdk1)); otherwise 0
   inputs: Mad2 (activates), U_Kinetochores (activates), CyclinB (inhibits), Cdk1 (inhibits), Casp3 (activates)
- MCL_1: level 1 if not Casp3 and not Casp2 and (not GSK3 or (AKT_B and (ERK or not E2F1))) and not (Cdk1 and CyclinB and U_Kinetochores); otherwise 0
   inputs: E2F1 (inhibits), ERK (activates), U_Kinetochores (inhibits), CyclinB (inhibits), Cdk1 (inhibits), GSK3 (inhibits), Casp3 (inhibits), Casp2 (inhibits), AKT_B (activates)
- BCLXL: level 1 if not Casp3 and (BCL2 or not BAD) and (not U_Kinetochores or (Plk1 and (not (CyclinB and Cdk1) or (BCL2 and MCL_1))) or (BCL2 and MCL_1 and not (CyclinB and Cdk1))); otherwise 0
   inputs: BCL2 (activates), U_Kinetochores (inhibits), CyclinB (inhibits), Plk1 (activates), Cdk1 (inhibits), Casp3 (inhibits), BAD (inhibits), MCL_1 (activates)
- BCL2: level 1 if not (Casp3 or BAD or BIM or BIK) and (not U_Kinetochores or (MCL_1 and BCLXL) or (Plk1 and (BCLXL or MCL_1 or not (Cdk1 and CyclinB)))); otherwise 0
   inputs: BIK (inhibits), U_Kinetochores (inhibits), CyclinB (inhibits), Plk1 (activates), Cdk1 (inhibits), BCLXL (activates), Casp3 (inhibits), BIM (inhibits), BAD (inhibits), MCL_1 (activates)
- BAD: level 1 if Casp3 or not (AKT_H or AKT_B or ERK or S6K) or (Casp8 and not (AKT_B and ERK and S6K) and not (AKT_H and (AKT_B or ERK))); otherwise 0
   inputs: Casp8 (activates), ERK (inhibits), S6K (inhibits), Casp3 (activates), AKT_B (inhibits), AKT_H (inhibits)
- BIK: level 1 if not (MCL_1 or BCLXL or BCL2); otherwise 0
   inputs: BCL2 (inhibits), BCLXL (inhibits), MCL_1 (inhibits)
- BIM: level 1 if FoxO3 and GSK3 and not (ERK or MCL_1 or BCLXL or BCL2); otherwise 0
   inputs: BCL2 (inhibits), ERK (inhibits), GSK3 (activates), BCLXL (inhibits), FoxO3 (activates), MCL_1 (inhibits)
- BID: level 1 if Casp8 or (Casp2 and not (BCL2 or BCLXL or MCL_1)); otherwise 0
   inputs: BCL2 (inhibits), Casp8 (activates), BCLXL (inhibits), Casp2 (activates), MCL_1 (inhibits)
- BAK: level 1 if (BID and (BIM or BIK or not (BCL2 and BCLXL and MCL_1))) or ((BIM or BIK) and not (BCLXL or MCL_1)); otherwise 0
   inputs: BCL2 (inhibits), BIK (activates), BCLXL (inhibits), BIM (activates), MCL_1 (inhibits), BID (activates)
- BAX: level 1 if (BIM and (BID or BIK or not (BCL2 and BCLXL and MCL_1))) or ((BID or BIK) and not (BCL2 or BCLXL)); otherwise 0
   inputs: BCL2 (inhibits), BIK (activates), BCLXL (inhibits), BIM (activates), MCL_1 (inhibits), BID (activates)
- Cyto_C: level 1 if BAX or BAK; otherwise 0
   inputs: BAK (activates), BAX (activates)
- SMAC: level 1 if BAX or BAK; otherwise 0
   inputs: BAK (activates), BAX (activates)
- IAPs: level 1 if not SMAC or AKT_H; otherwise 0
   inputs: AKT_H (activates), SMAC (inhibits)
- Casp9: level 1 if Casp3 or (not IAPs and Cyto_C); otherwise 0
   inputs: Casp3 (activates), IAPs (inhibits), Cyto_C (activates)
- Casp3: level 1 if (Casp9 and Casp8) or (Casp3 and (Casp9 or Casp8)) or (not IAPs and (Casp9 or Casp8 or Casp3)); otherwise 0
   inputs: Casp8 (activates), Casp9 (activates), Casp3 (activates), IAPs (inhibits)
- CAD: level 1 if Casp3 and Casp9; otherwise 0
   inputs: Casp9 (activates), Casp3 (activates)
- ATR: level 1 if Replication; otherwise 0
   inputs: Replication (activates)
- CHK1: level 1 if ATR; otherwise 0
   inputs: ATR (activates)
- Ca2: level 1 if IP3; otherwise 0
   inputs: IP3 (activates)
- DAG: level 1 if PLCgamma; otherwise 0
   inputs: PLCgamma (activates)
- DR4_5: level 1 if active inputs are exactly {Trail}; otherwise 0
   inputs: Trail (activates)
- ERK: level 1 if MEK and not BIK; otherwise 0
   inputs: BIK (inhibits), MEK (activates)
- IP3: level 1 if PLCgamma; otherwise 0
   inputs: PLCgamma (activates)
- MEK: level 1 if RAF; otherwise 0
   inputs: RAF (activates)
- SOS: level 1 if Grb2; otherwise 0
   inputs: Grb2 (activates)